A TET1-PSPC1-Neat1 molecular axis modulates PRC2 functions in controlling stem cell bivalency.
Source: Biofactoid, through Pathway Commons. Organism: Homo sapiens.
Genes (2): PSPC1, TET1
Pathway Commons derived these pairs by rule from the database's reactions. Any PMIDs belong to those reactions, and may not test the pair.

Network:
PSPC1 interacts with TET1 [PMID 35271311].